Curated chemical-gene interactions, Comparative Toxicogenomics Database
Organism: organism not stated

The compound results in decreased activity of protein:
- ALOX15 (PMID 3101704)
- MPO (PMID 22651985)

Interactions in context:
- the compound inhibits the reaction [leptomycin B inhibits the reaction [TGFA protein results in decreased secretion of CCL2 protein]] (PMID 21967610)
- the compound inhibits the reaction [leptomycin B promotes the reaction [TGFA protein results in increased secretion of CXCL8 protein]] (PMID 21967610)
- the compound inhibits the reaction [[TGFA protein co-treated with IFNG protein] results in increased secretion of CXCL8 protein] (PMID 21967610)
- [leptomycin B co-treated with TGFA protein co-treated with the compound] affects the localization of EGFR protein modified form (PMID 21967610)
- the compound promotes the reaction [TGFA protein results in increased phosphorylation of EGFR protein] (PMID 21967610)
- the compound inhibits the reaction [[TGFA protein co-treated with IFNG protein] results in increased phosphorylation of RELA protein] (PMID 21967610)

Effects on cell and tissue processes:
- the compound results in decreased alditol:NADP+ 1-oxidoreductase activity (PMID 25698248)
- the compound results in decreased detection of oxidative stress (PMID 25698248)
- the compound results in decreased platelet aggregation (PMID 3101704)

Compound: Rutin (MeSH D012431)
